RAGE pathway activation and function in chronic kidney disease and COVID-19
RAGE pathway activation and function in chronic kidney disease and COVID-19. Colleen S. Curran, et al. Front Med (Lausanne). 2022;9:970423. PMC9395689, F7

Production of RAGE ligands during CKD and COVID-19. RAGE ligands are highlighted in red. (1) Advanced glycation end-products (AGE) accumulate in comorbidities associated with CKD and COVID-19. AGE are produced in response to SARS-CoV-2. AGE are also consumed in the diet. (2) Cells damaged in response to injury or SARS-CoV-2 infection undergo apoptosis. Apoptotic cells produce S100A8/S100A9 and HMGB1 and generate antigens that bind C1q. HMGB1 can also bind with C1q and form a complex with RAGE and CD305 to induce cell signals that form resolvins and an M2 macrophage phenotype. (3) C1q promotes macrophage phagocytosis of apoptotic cells, in part, through binding to RAGE. Myeloid cells release S100A8/S100A9 and HMGB1 in response to injury and infection. (4) plasminogen activators (PA; tissue, tPA; urokinase, uPA) are commonly released from endothelial cells in response to injury (tPA) or growth factors (uPA). HMGB1 binds tPA, uPA, and plasminogen, which enhances the rate of plasminogen activation, the formation of plasmin, and fibrinolysis. Urokinase-type plasminogen activator receptor (uPAR) on immune cells, fibroblasts or endothelial cells is cleaved by proteases (e.g., uPA, tPA), which forms soluble uPAR (suPAR). (5) Activated platelets and neurons produce amyloid precursor protein (APP), which is cleaved by secretases (β, γ) to form amyloid-β (Aβ) peptides. Aβ is cleared from plasma by the kidney. Activated adipocytes and platelets produce autotoxin, which transforms lysophosphatidylcholine (LPC) into lysophosphatidic acid (LPA). (6) S100B accumulates in end-stage kidney disease and severe COVID-19. The source of S100B is not known but might include lymphocytes, glial cells, and/or adipocytes.

Automatic matches of the figure's words to Homo sapiens gene names (unchecked): S100A8, HMGB1, LPA, S100B, PLG, APP
Automatic matches of the figure's words to Mus musculus gene names (unchecked): S100a8, Hmgb1, S100b, Plg, App
